Candidate Homo sapiens genes, from OCR of the figure and alias matching: SLC25A15, C2

Caption: . Proposed pathway for the oxidation of alkane to fatty acid by strain HXD-3. The added carboxyl groups are shown in bold type to help demonstrate the reaction mechanism. The mechanism for alkane degradation in strain HXD-3 begins with the addition of CO2 to the third carbon of the chain followed by the loss of the two terminal carbons. This results in formation of a fatty acid one carbon shorter than the original alkane. The first intermediate shown in this pathway is hypothetical ().
Paper: Metabolic Biomarkers for Monitoring in Situ Anaerobic Hydrocarbon Degradation. Lily Y. Young, et al. Environ Health Perspect. 2005 Jan;113(1):62-67. PMC1253711, F4
Pathway figure: Metabolic Biomarkers for Monitoring in Situ Anaerobic Hydrocarbon Degradation
